Relations of Homo sapiens mono(5-carboxy-2-ethylpentyl) phthalate in Comparative Toxicogenomics Database, through Pathway Commons

mono(5-carboxy-2-ethylpentyl) phthalate is produced from mono(2-ethylhexyl) phthalate.